Reaction: Immunoglobulin G1 + H2O <-> Peptide (SABIO-RK)

Streptococcus pyogenes:
  - Immunoglobulin G1 + H2O => Peptide; rate law Michaelis-Menten; recombinant; 22 °C; Vmax 2.167e-12 mol/s, concentration(unknown compound) 1e-08 M, Km(Immunoglobulin G1) 6.8e-06 M, concentration(Immunoglobulin G1) 2e-06 M, Kd(Immunoglobulin G1) 2.6e-06 M, kcat 0.12 s^-1
  - Immunoglobulin G1 + H2O => Peptide; rate law Michaelis-Menten; recombinant; 22 °C; Vmax 2.167e-12 mol/s, concentration(unknown compound) 1e-08 M, Kd(Immunoglobulin G1) 2e-09 M, kcat 0.12 s^-1, concentration(Immunoglobulin G1) 2e-06 M, Km(Immunoglobulin G1) 7.8e-06 M
  - Immunoglobulin G1 + H2O => Peptide; rate law Michaelis-Menten; recombinant; 22 °C; Km(Immunoglobulin G1) 9.1e-06 M, concentration(Immunoglobulin G1) 2e-06 M, Kd(Immunoglobulin G1) 1.3e-09 M, concentration(unknown compound) 1e-08 M, Vmax 2.667e-12 mol/s, kcat 0.13 s^-1
  - Immunoglobulin G1 + H2O => Peptide; rate law Michaelis-Menten; recombinant; pH 9.5, 22 °C; Km(Immunoglobulin G1) 6.8e-06 M, Kd(Immunoglobulin G1) 2.6e-06 M, kcat 0.12 s^-1, Vmax 2.167e-12 mol/s, concentration(Immunoglobulin G1) 2e-06 M, kcat/Km(Immunoglobulin G1) 1.76e+04 M^-1 s^-1